O-GLYCAN SYNTHESIS in Cricetulus griseus
Subsystem of iCHOv1, a genome-scale metabolic model of Cricetulus griseus. It holds 15 reactions and 27 genes.

1. GalNAc transferase, Golgi apparatus
   Ser FSLASH Thr g + UDP-N-acetyl-D-galactosamine -> Tn antigen g + H+ + UDP  (golgi apparatus)
   Genes: Galnt6 or Galnt1 or Galnt2 or Galnt13 or Galnt8 or Galnt7 or Galnt15 or Galnt3 or Galnt9 or Galnt10 or Galnt5 or Galnt11 or Galnt12 or LOC100765247 or Galnt14 or Galnt18 or Galnt16 or Galnt17 or Galntl6
   MetaNetX MNXR100001

2. Core 3 beta-GlcNAc-transferase, Golgi apparatus, EC 2.4.1.147
   Tn antigen g + UDP-N-acetyl-D-glucosamine -> Core3 g + H+ + UDP  (golgi apparatus)
   Genes: B3gnt6
   KEGG R03513, R05909; MetaNetX MNXR96855

3. Core 4 beta6-GalNAc-transferase, Golgi apparatus, EC 2.4.1.148
   Core3 g + UDP-N-acetyl-D-glucosamine -> Core4 g + H+ + UDP  (golgi apparatus)
   Genes: Gcnt3
   KEGG R05915, R03514; MetaNetX MNXR96856

4. Core 5 alpha-GalNAc-transferase, Golgi apparatus
   Tn antigen g + UDP-N-acetyl-D-galactosamine -> Core5 g + H+ + UDP  (golgi apparatus)
   MetaNetX MNXR96857

5. Core 6 beta-GlcNAc-transferase A, Golgi apparatus
   Tn antigen g + UDP-N-acetyl-D-glucosamine -> Core6 g + H+ + UDP  (golgi apparatus)
   Genes: Gcnt1
   MetaNetX MNXR96858

6. N-acetylgalactosamine 4-beta-galactosyltransferase, Golgi apparatus
   Core6 g + UDPgalactose -> F1alpha + H+ + UDP  (golgi apparatus)
   MetaNetX MNXR101801

7. Core 7 alpha-GalNAc-transferase, Golgi apparatus
   Tn antigen g + UDP-N-acetyl-D-galactosamine -> Core7 g + H+ + UDP  (golgi apparatus)
   MetaNetX MNXR96859

8. N-acetylgalactosamine 3-alpha-galactosyltransferase, Golgi apparatus
   Tn antigen g + UDPgalactose -> Core8 g + H+ + UDP  (golgi apparatus)
   MetaNetX MNXR96860

9. N-acetylgalactosamine 3-beta-galactosyltransferase, Golgi apparatus, EC 2.4.1.122
   Tn antigen g + UDPgalactose -> T antigen (core 1) + H+ + UDP  (golgi apparatus)
   KEGG R05908; MetaNetX MNXR101800

10. Alpha 1,4-N-acetylglucosaminyltransferase, Golgi apparatus
   T antigen (core 1) + UDP-N-acetyl-D-glucosamine -> GlcNAc-alpha-1,4-Core 1 + H+ + UDP  (golgi apparatus)
   Genes: A4gnt
   MetaNetX MNXR95130

11. Core 2 acetylglucosaminyltransferase, Golgi apparatus, EC 2.4.1.102
   T antigen (core 1) + UDP-N-acetyl-D-glucosamine -> Core2 g + H+ + UDP  (golgi apparatus)
   Genes: Gcnt1 or Gcnt3 or Gcnt4
   MetaNetX MNXR96854

12. Alpha 1,4-N-acetylglucosaminyltransferase, Golgi apparatus
   Core2 g + UDP-N-acetyl-D-glucosamine -> GlcNAc-alpha-1,4-Core 2 + H+ + UDP  (golgi apparatus)
   Genes: A4gnt
   MetaNetX MNXR95131

13. Beta-galactoside alpha-2,3-sialyltransferase (T antigen)
   T antigen (core 1) + CMP-N-acetylneuraminate -> CMP + H+ + ST antigen g  (golgi apparatus)
   Genes: LOC100754088
   MetaNetX MNXR104147

14. Alpha-N-acetylgalactosaminide alpha-2,6-sialyltransferase
   CMP-N-acetylneuraminate + ST antigen g -> CMP + DsT antigen g + H+  (golgi apparatus)
   Genes: LOC100763224 or LOC103164123
   MetaNetX MNXR102025

15. Alpha-N-acetylgalactosaminide alpha-2,6-sialyltransferase, EC 2.4.99.3
   Tn antigen g + CMP-N-acetylneuraminate -> CMP + H+ + STn antigen g  (golgi apparatus)
   Genes: LOC100763224 or LOC103164123
   KEGG R05911; MetaNetX MNXR102026

Genes: A4gnt, Gcnt1, Gcnt3, Gcnt4, B3gnt6, Galnt6, Galnt1, Galnt2, Galnt13, Galnt8, Galnt7, Galnt15, Galnt3, Galnt9, Galnt10, Galnt5, Galnt11, Galnt12, LOC100765247, Galnt14, Galnt18, Galnt16, Galnt17, Galntl6, LOC100763224, LOC103164123, LOC100754088